MNXR183009: reaction in the MetaNetX namespace

Reaction: UDP (MNXM1102128) + (Gal)2(Xyl)1(Ser)1 (MNXM174024) = UDP-alpha-D-galactose (MNXM1104754) + (Gal)1(Xyl)1(Ser)1 (MNXM162301)
Not balanced or not checked.
Compounds:
- UDP (MNXM1102128; chebi:58223), C9H11N2O12P2, charge -3, SMILES O=C1C=CN([C@@H]2O[C@H](COP(=O)([O-])OP(=O)([O-])[O-])[C@@H](O)[C@H]2O)C(=O)N1
- (Gal)2(Xyl)1(Ser)1 (MNXM174024; seedM:cpd21607)
- UDP-alpha-D-galactose (MNXM1104754; chebi:66914), C15H22N2O17P2, charge -2, SMILES O=C1C=CN([C@@H]2O[C@H](COP(=O)([O-])OP(=O)([O-])O[C@H]3O[C@H](CO)[C@H](O)[C@H](O)[C@H]3O)[C@@H](O)[C@H]2O)C(=O)N1
- (Gal)1(Xyl)1(Ser)1 (MNXM162301; seedM:cpd21606)

The same reaction in each source database:
- ModelSEED rxn39536: UDP-galactose + (Gal)1(Xyl)1(Ser)1 = UDP + (Gal)2(Xyl)1(Ser)1
